Signal transduction from G-protein-coupled receptors and integrins
Rho family GTPases and their regulators in lymphocytes. Victor L. J. Tybulewicz, et al. Nat Rev Immunol. ;9(9):630-644. PMC4898593, F5

Signal transduction from G-protein-coupled receptors and integrins. Receptors for sphingosine 1-phosphate (S1P) and thromboxane A2 (TXA2) are members of the G-protein-coupled receptor (GPCR) family, and signal through Gα12 and Gα13 proteins to LSC and RHOA activation. LSC inhibits Gα12/13 function through its RGS domain. Chemokine receptors signal through Gαi2 to DOCK2 and other guanine nucleotide-exchange factors (GEFs) leading to the activation of RAC1 and RHOA. These GTPases transduce signals to integrin activation through phospholipase D (PLD) and PIP5K1C. Integrin signalling is inhibited by RHOH through an unknown mechanism. Integrin signalling leads to the activation of the αPIX GEF and thus the activation of RAC1 and PAK. In myeloid cells, integrin signalling also leads to activation of SRC family kinases which phosphorylate immunoreceptor tyrosine-based activation motif (ITAM)-bearing receptor subunits, such as Fc receptor γ-chain (FcRγ), leading to recruitment and activation of spleen tyrosine kinase (SYK). SYK in turn phosphorylates SH2 domain-containing leukocyte protein of 76 kDa (SLP76) leading to assembly of a complex including PLCγ1, NCK and VAV1, and hence to activation of RAC1 and CDC42. It is not known if this latter pathway operates in lymphocytes.

Automatic matches of the figure's words to Homo sapiens gene names (unchecked): RHOH, SRC, SYK, PLCG2, DOCK2, RHOA, CDC42
